NOCT: pathway-derived functional interactions
Reactome functional interaction network. Organism: Homo sapiens.

- NOCT is acted on by [expression control] EP300, TAF1.